Ortholog: Xaa-Pro dipeptidase
KEGG ortholog K28940
Symbol: pepQ
EC: 3.4.13.9
